Organism: Homo sapiens
Source: HGNC, mainclass

Members (4):
PFKFB1, PFKFB2, PFKFB3, PFKFB4

Category: 6-phosphofructo-2-kinases/fructose-2,6-biphosphatases